Regulated entity: IFNA1
Type: protein
Organism: Homo sapiens
Identifier: P01562

Curated causal relations that act on it:
1. TLR7 (Toll-like receptor 7) up-regulates the quantity of IFNA1 (indirect).
  Evidence (PMID 15661881; Homo sapiens, plasmacytoid dendritic cell): TLR7 in pDC is functionally associated with the production of IFN-α- and IFN-regulated cytokines, similar to the role of TLR9.
2. IRF7 (Interferon regulatory factor 7) increases the expression of IFNA1 by transcriptional regulation (indirect).
  Evidence (PMID 16612387; Homo sapiens): Ikkalfa can also phosphorylate and activate interferon regulatory factor-7 (irf7), which is required for interferon-alfa (ifnalfa) production.